SBML model, repository sybila/bn-ck-analysis: T-Cell Signaling 2006 (part 2 of 2)

Publication: PMID 16464248

Background Structural analysis of cellular interaction networks contributes to a deeper understanding of network-wide interdependencies, causal relationships, and basic functional capabilities. While the structural analysis of metabolic networks is a well-established field, similar methodologies have been scarcely developed and applied to signaling and regulatory networks. Results We propose formalisms and methods, relying on adapted and partially newly introduced approaches, which facilitate a structural analysis of signaling and regulatory networks with focus on functional aspects. We use two different formalisms to represent and analyze interaction networks: interaction graphs and (logical) interaction hypergraphs. We show that, in interaction graphs, the determination of feedback cycles and of all the signaling paths between any pair of species is equivalent to the computation of elementary modes known from metabolic networks. Knowledge on the set of signaling paths and feedback loops facilitates the computation of intervention strategies and the classification of compounds into activators, inhibitors, ambivalent factors, and non-affecting factors with respect to a certain species. In some cases, qualitative effects induced by perturbations can be unambiguously predicted from the network scheme. Interaction graphs however, are not able to capture AND relationships which do frequently occur in interaction networks. The consequent logical concatenation of all the arcs pointing into a species leads to Boolean networks. For a Boolean representation of cellular interaction networks we propose a formalism based on logical (or signed) interaction hypergraphs, which facilitates in particular a logical steady state analysis (LSSA). LSSA enables studies on the logical processing of signals and the identification of optimal intervention points (targets) in cellular networks. LSSA also reveals network regions whose parametrization and initial states are crucial for the dynamic behavior. We have implemented these methods in our software tool CellNetAnalyzer (successor of FluxAnalyzer) and illustrate their applicability using a logical model of T-Cell receptor signaling providing non-intuitive results regarding feedback loops, essential elements, and (logical) signal processing upon different stimuli. Conclusion The methods and formalisms we propose herein are another step towards the comprehensive functional analysis of cellular interaction networks. Their potential, shown on a realistic T-cell signaling model, makes them a promising tool.

- TCRphos [cytosol]: symbol S_25; initial 0; levels 0-1. ligand for the T Cell Receptor
- Ca [cytosol]: symbol S_26; initial 0; levels 0-1. Calcium Ion PubChem ID:
- IkB [cytosol]: symbol S_28; initial 0; levels 0-1. Represents the inhibitor of nuclear factor kappa-B. Inhibitor of nuclear factor kappa-B kinase subunit beta UniProt ID: O14920 Gene Name:&nb
- ZAP70 [cytosol]: symbol S_29; initial 0; levels 0-1. zeta-chain (TCR) associated protein kinase 70kDa
- PLCg_bind [cytosol]: symbol S_30; initial 0; levels 0-1. PLCg(bind) refers to PLCgamma1 bound to LAT UniProt ID: P19174 Gene Name: PLCG1
- Lck [cytosol]: symbol S_31; initial 0; levels 0-1. lymphocyte specific Src-family protein tyrosine kinase p56lck UniProt ID: P06239 Gene Name: LCK
- Gads [cytosol]: symbol S_32; initial 0; levels 0-1. Scaffolding protein GRB2-related adapter protein 2 (GADS)
- Fos [cytosol]: symbol S_33; initial 0; levels 0-1. FBJ murine osteosarcoma viral oncogene homolog UniProt ID: P01100 Gene Name: FOS Gene ID: 2353
- JNK [cytosol]: symbol S_34; initial 0; levels 0-1. MAPK8 = mitogen-activated protein kinase 8 UniProt ID: P45983 Gene Name: MAPK8 Gene ID: 5599 MAPK9 = mitogen-activated protein kinase 9
- IKKbeta [cytosol]: symbol S_35; initial 0; levels 0-1. Inhibitor of kappa light polypeptide gene enhancer in B-cells, kinase beta [Homo sapiens(human)]
- Itk [cytosol]: symbol S_37; initial 0; levels 0-1. IL2-inducible T-cell kinase Tyrosine-protein kinase ITK/TSK UniProt ID: Q08881 Gene Name: ITK
- PKCth [cytosol]: symbol S_38; initial 0; levels 0-1. Protein kinase C theta type UniProt ID: Q04759 Gene Name: PKC
- cCbl [cytosol]: symbol S_39; initial 0; levels 0-1. Cas-Br-M (murine) ecotropic retroviral transforming sequence Protein Product Name: Kynurenine--oxoglutarate
- Grb2Sos [cytosol]: symbol S_40; initial 0; levels 0-1. Complex between Grb2 and SOS Growth factor receptor-bound protein 2 UniProt Acces

Logical rules
- PLCg_act [cytosol]: level 1 if S_29 = 1 and S_6 = 1 and S_30 = 1 and S_13 = 1 or S_37 = 1 and S_29 = 1 and S_6 = 1 and S_30 = 1; otherwise 0
   inputs: ZAP70 [cytosol] (activates), SLP76 [cytosol] (activates), PLCg_bind [cytosol] (activates), Itk [cytosol] (activates), Rlk [cytosol] (activates)
   ZAP70 in conjunction with SLP76 and PLCg_bind and Itk activate PLCg_act [1]. ZAP70 in conjunction with SLP76 and PLCg_bind and Rlk activate PLCg_act [1].
- SEK [cytosol]: level 1 if S_38 = 1; otherwise 0
   inputs: PKCth [cytosol] (activates)
   PKCth positively regulates SEK [1].
- IP3 [cytosol]: level 1 if S_1 = 1; otherwise 0
   inputs: PLCg_act [cytosol] (activates)
   PLCg_act positively regulates IP3 [1, 2, 3].
- MEK [cytosol]: level 1 if S_16 = 1; otherwise 0
   inputs: Raf [cytosol] (activates)
   Raf activates Mek [1].
- TCRbind [cytosol]: level 1 if S_36 = 1 and not (S_39 = 1); otherwise 0
   inputs: cCbl [cytosol] (inhibits), TCRlig [extracellular] (activates)
   TCRlig positively regulates TCRbind [1]. cCbl negatively regulates TCRbind [1].
- SLP76 [cytosol]: level 1 if S_32 = 1; otherwise 0
   inputs: Gads [cytosol] (activates)
   Gads activates SLP76 [1].
- Fyn [cytosol]: level 1 if S_12 = 1 and S_31 = 1 or S_5 = 1 and S_12 = 1; otherwise 0
   inputs: TCRbind [cytosol] (activates), CD45 [extracellular] (activates), Lck [cytosol] (activates)
   LCK and CD45 activates FYN [1]. TCRbind and CD45 activate FYN [1, 2].
- CRE [cytosol]: level 1 if S_9 = 1; otherwise 0
   inputs: CREB [cytosol] (activates)
   CREB activates CRE [1].
- CREB [cytosol]: level 1 if S_18 = 1; otherwise 0
   inputs: Rsk [cytosol] (activates)
   Rsk positively regulates CREB [1].
- RasGRP1 [cytosol]: level 1 if S_38 = 1 and S_24 = 1; otherwise 0
   inputs: DAG [cytosol] (activates), PKCth [cytosol] (activates)
   DAG in conjunction with PKCth activates RasGRP1 [1].
- AP1 [cytosol]: level 1 if S_33 = 1 and S_17 = 1; otherwise 0
   inputs: Fos [cytosol] (activates), Jun [cytosol] (activates)
   Fos in conjunction with Jun activates the transcription factor AP1 [1].
- Rlk [cytosol]: level 1 if S_31 = 1; otherwise 0
   inputs: Lck [cytosol] (activates)
- Nfkb [cytosol]: level 1 if not (S_28 = 1); otherwise 0
   inputs: IkB [cytosol] (inhibits)
   IkB inhibits NFKB [1].
- LAT [cytosol]: level 1 if S_29 = 1; otherwise 0
   inputs: ZAP70 [cytosol] (activates)
   ZAP70 activates lat [1].
- Raf [cytosol]: level 1 if S_19 = 1; otherwise 0
   inputs: Ras [cytosol] (activates)
   Ras activates Raf [1].
- Jun [cytosol]: level 1 if S_34 = 1; otherwise 0
   inputs: JNK [cytosol] (activates)
   JNK activates jun [1].
- Rsk [cytosol]: level 1 if S_22 = 1; otherwise 0
   inputs: ERK [cytosol] (activates)
   ERK positively regulates RSK [1].
- Ras [cytosol]: level 1 if S_40 = 1 or S_10 = 1; otherwise 0
   inputs: RasGRP1 [cytosol] (activates), Grb2Sos [cytosol] (activates)
   Grb2Sos positively regulates Ras [1]. RasGRP1 positively regulates Ras [1].
- Calcin [cytosol]: level 1 if S_26 = 1; otherwise 0
   inputs: Ca [cytosol] (activates)
   Ca activates calcin [1].
- PAGCsk [cytosol]: level 1 if S_7 = 1; otherwise 0
   inputs: TCRbind [cytosol] (inhibits), Fyn [cytosol] (activates)
   PAGCsk is positively regulated by Fyn or TCRbind [1, 2].
- ERK [cytosol]: level 1 if S_4 = 1; otherwise 0
   inputs: MEK [cytosol] (activates)
   MEK positively regulates ERK [1].
- NFAT [cytosol]: level 1 if S_20 = 1; otherwise 0
   inputs: Calcin [cytosol] (activates)
   Calcin positively regulates NFAT [1].
- DAG [cytosol]: level 1 if S_1 = 1; otherwise 0
   inputs: PLCg_act [cytosol] (activates)
   PLCg_act indirectly activates DAG [1, 2, 3].
- TCRphos [cytosol]: level 1 if S_7 = 1; otherwise 0
   inputs: Fyn [cytosol] (activates)
   Fyn activates TCRphos [1].
- Ca [cytosol]: level 1 if S_3 = 1; otherwise 0
   inputs: IP3 [cytosol] (activates)
   IP3 positively regulates Ca [1].
- IkB [cytosol]: level 1 if not (S_35 = 1); otherwise 0
   inputs: IKKbeta [cytosol] (inhibits)
   IKKbeta inhibits Ikb [1].
- ZAP70 [cytosol]: level 1 if S_25 = 1 and S_31 = 1 and not (S_39 = 1); otherwise 0
   inputs: cCbl [cytosol] (inhibits), TCRphos [cytosol] (activates), Lck [cytosol] (activates)
   Lck positively regulates ZAP70 [1]. TCRphos positively regulates ZAP70 [1]. cCbl inhibits ZAP70 [1].
- PLCg_bind [cytosol]: level 1 if S_15 = 1; otherwise 0
   inputs: LAT [cytosol] (activates)
   LAT activates PLCg_bind [1].
- Lck [cytosol]: level 1 if S_12 = 1 and S_27 = 1 and not (S_21 = 1); otherwise 0
   inputs: PAGCsk [cytosol] (inhibits), CD45 [extracellular] (activates), CD8 [extracellular] (activates)
   CD45 positively regulates LCK [1]. CD8 positively regulates LCK [1]. PAGCsk negatively regulates LCK [1].
- Gads [cytosol]: level 1 if S_15 = 1; otherwise 0
   inputs: LAT [cytosol] (activates)
   LAT positively regulates gads [1].
- Fos [cytosol]: level 1 if S_22 = 1; otherwise 0
   inputs: ERK [cytosol] (activates)
   ERK activates fos [1].
- JNK [cytosol]: level 1 if S_2 = 1; otherwise 0
   inputs: SEK [cytosol] (activates)
   SEK activates JNK [1].
- IKKbeta [cytosol]: level 1 if S_38 = 1; otherwise 0
   inputs: PKCth [cytosol] (activates)
   PKCth positively regulates IKKbeta [1].
- Itk [cytosol]: level 1 if S_29 = 1 and S_6 = 1; otherwise 0
   inputs: ZAP70 [cytosol] (activates), SLP76 [cytosol] (activates)
   SLP76 activates Itk [1]. ZAP70 positively regulates ITK [1].
- PKCth [cytosol]: level 1 if S_24 = 1; otherwise 0
   inputs: DAG [cytosol] (activates)
   DAG positively regulates PKCth [1].
- cCbl [cytosol]: level 1 if S_29 = 1; otherwise 0
   inputs: ZAP70 [cytosol] (activates)
   ZAP70 positively regulates cCbl [1].
- Grb2Sos [cytosol]: level 1 if S_15 = 1; otherwise 0
   inputs: LAT [cytosol] (activates)
   LAT binds to Grb2Sos [1].